Reaction: acetyl-CoA + an N-hydroxyarylamine = CoA + an N-acetoxyarylamine
Not balanced or not checked.

The same reaction in each source database:
- Rhea: an N-hydroxyarylamine + acetyl-CoA = an N-acetoxyarylamine + CoA

Names: N-hydroxyarylamine O-acetyltransferase
EC numbers: 2.3.1.118 (N-hydroxyarylamine O-acetyltransferase)
Source identifiers: Rhea 20277
MetaNetX MNXR166082
